O1a-O7a:*-C7a:C1y-C1y; O1a-O7a:*-C7a:C1z-C1z
KEGG reaction class RC01530 (atom-type changes at the reaction centre, the different atoms and the matched atoms)

## Substrate-product pairs
* Megalomicin A / Megalomicin C1
* Megalomicin A / Megalomicin C2

## Reactions
* Megalomicin A <=> Megalomicin C1 (R06504)
* Megalomicin A <=> Megalomicin C2 (R06505)

## Pathways
* Biosynthesis of secondary metabolites (rn01110)

## Orthologs
* mycarose O-acyltransferase (K15999)
